Reaction: phosphoenolpyruvate:N-acyl-D-mannosamine-6-phosphate C-(1-carboxyvinyl)transferase (phosphate-hydrolysing, 2-carboxy-2-oxoethyl-forming)
KEGG reaction R02769
Also called: N-acylneuraminate 9-phosphate pyruvate-lyase (pyruvate-phosphorylating)

## Equation
N-Acylneuraminate 9-phosphate + Orthophosphate <=> N-Acyl-D-mannosamine 6-phosphate + Phosphoenolpyruvate + H2O

## Compounds
H2O (C00001, H2O)
Orthophosphate (C00009, H3PO4)
Phosphoenolpyruvate (C00074, C3H5O6P)
N-Acyl-D-mannosamine 6-phosphate (C00686, C7H13NO9PR)
N-Acylneuraminate 9-phosphate (C01200, C10H17NO12PR)

## Substrate-product pairs
N-Acyl-D-mannosamine 6-phosphate / N-Acylneuraminate 9-phosphate (RC00159)

## Enzymes
4.1.3.21 Transferred to (EC 2.5.1.57)

## Comment
multi-step reaction

## Cross-references
RHEA: 13424
